Organism: Bacteroides coprophilus DSM 18228
Source: RegPrecise 3
Regulator type: Transcription factor
Regulation mode: repressor
Size: 9 genes in 2 operons
Method: comparative genomics reconstruction; positions are relative to the first gene's start codon

Regulated operons:
- nanA-nanE-II-nanT-II-PF04074-nanH. Site: TAAATAAATAATTTTATTAAATA at -30 (score 5.8). Genes: nanA (BACCOPRO_02518): N-acetylneuraminate lyase (EC 4.1.3.3); nanE-II (BACCOPRO_02519): N-acetylmannosamine 2-epimerase; nanT-II (BACCOPRO_02520): Predicted N-acetyl-neuraminate transporter, MFS family; PF04074 (BACCOPRO_02521): Conserved hypothetical protein, PF04074 family; nanH (BACCOPRO_02522): Sialidase (EC 3.2.1.18).
- exbB-BACCOPRO_02432-exbD-exbD2. Site: TTTATAAACTATTAATTAATTAA at -43 (score 5). Genes: exbB (BACCOPRO_02433): Outer membrane transport system, transport protein ExbB; BACCOPRO_02432: hypothetical protein; exbD (BACCOPRO_02431): Outer membrane transport system, transport protein ExbD; exbD2 (BACCOPRO_02430): Outer membrane transport system, transport protein ExbD.

Regulon: NanR regulon
Biological process: Sialic acid utilization; N-acetylglucosamine utilization
Effector: N-acetylglucosamine; N-acetylneuraminic acid
Regulator family: ROK
Regulator locus tag: BACCOPRO_02516
Regulog: NanR - Bacteroidaceae
